Pathway figure: HIGM, HIES-related pathogenic genes
Paper: Hyperimmunoglobulin syndromes: A review of HIGM, HIES, and HIDS. Wushu Chen, et al. J Transl Autoimmun. 2025 Dec;11(NA). PMC12272947, F2
Candidate Homo sapiens genes, from OCR of the figure and alias matching: UNG, AICDA, CD40, STAT3, TYK2, PGM3

Caption: HIGM, HIES-related pathogenic genes. (A) Molecular Mechanisms Underlying Hyper-IgM Syndrome: CD40/CD40L Interaction Defects, B-Cell Intrinsic Deficiencies (AID/UNG), and Dysregulated Signaling Pathways (PI3K/NF-κB) (B) Signaling Pathway Defects in Hyper-IgE Syndrome: STAT3, TYK2, and DOCK8 Dysregulation Drive Cytokine Impaired Signaling in AD-HIES and AR-HIES. Abbreviations: UNG= Uracil-N-Glycosylase; NEMO = NF-Kappa-B essential modulator; IKB-α = NF-kappa-B inhibitor alpha; AICDA = activation-induced cytidine deaminase gene; CD40 = CD40 molecule gene; CD40L = CD40 ligand; NF-κB = Nuclear factor-k-gene binding; PGM3 = Phosphoglucomutase 3; SPINK5 = Serine Peptidase Inhibitor Kazal Type 5; DOCK8 = Dedicator of Cytokinesis 8; TYK2 = Tyrosine Kinase 2; IL-6 = Interleukin 6; IL-10 = Interleukin 10; IL-12 = Interleukin 12; IFN-α = Interferon-α
